Gimap9: innate immunity interactions
Curated in InnateDB. Organism: Mus musculus.

- Stat4 interacts with Gimap9 (transcriptional regulation; Gimap9 dna). chromatin immunoprecipitation array, CD4-positive helper T cell, PMID 19710469